Reaction: 9alpha-copalyl-diphosphate lyase (decyclizing)
KEGG reaction R06312

## Equation
Geranylgeranyl diphosphate <=> 9alpha-Copalyl diphosphate

## Compounds
  Geranylgeranyl diphosphate (C00353, C20H36O7P2)
  9alpha-Copalyl diphosphate (C11902, C20H36O7P2)

## Substrate-product pairs
  Geranylgeranyl diphosphate / 9alpha-Copalyl diphosphate (RC00642)

## Pathways
  Diterpenoid biosynthesis (map00904)
  Biosynthesis of secondary metabolites (map01110)

## Enzymes
  syn-copalyl-diphosphate synthase (EC 5.5.1.14)

## Orthologs
  aphidicolan-16beta-ol synthase/syn-copalyl-diphosphate synthase (ACS, K12928)
  syn-copalyl-diphosphate synthase (CPS4, K14043)

## Cross-references
  RHEA: 25527
